Source: MetaCyc pathway diagram

Processes:
1. AMP + H2O + H+ => IMP + ammonium
   catalysed by: AMP deaminase 2 (needs or is activated by ATP); AMP deaminase (needs or is activated by ATP) (inhibited by GTP)
2. IMP + H2O => phosphate + inosine
   catalysed by: cN-II (needs or is activated by dATP, Zn2+, Co2+, Mg2+, GTP, ATP, 2,3-diphospho-D-glycerate) (inhibited by phosphate); PhoA; YrfG; 5'-nucleotidase (needs or is activated by Cu2+, Mg2+) (inhibited by cyclic-GMP, cyclic-AMP, phosphate, adenosine); YOR155C
3. H2O + inosine => D-ribofuranose + hypoxanthine
   catalysed by: purine nucleosidase; ribonucleoside hydrolase; RihC
4. NAD+ + H2O + hypoxanthine => xanthine + NADH + H+
   catalysed by: putative xanthine dehydrogenase (XdhC, XdhB, XdhA); xanthine oxidoreductase; XD; purine hydroxylase (purine hydroxylase γ subunit, purine hydroxylase α subunit, purine hydroxylase δ subunit, purine hydroxylase β subunit); At4G34890 (inhibited by potassium cyanide, p-hydroxymercuribenzoate, allopurinol)
5. H2O + NAD+ + IMP <=> XMP + H+ + NADH
   catalysed by: GuaB (needs or is activated by K+, Cs+, ammonium, Rb+) (inhibited by 3-deaza-GMP, ribavirin-5'-monophosphate, GMP); IMPD 2; IMPDH; IMP dehydrogenase; IMPD 1 (inhibited by mizoribine 5'-monophosphate); inosine-5'-monophosphate dehydrogenase
6. XMP + H2O => xanthosine + phosphate
   catalysed by: cN-II; 5'-NT
7. H2O + GMP => phosphate + guanosine
   catalysed by: cN-II; YrfG; 5'-nucleotidase (needs or is activated by Mg2+, Cu2+) (inhibited by cyclic-AMP, cyclic-GMP, Cd2+, phosphate, adenosine, Pb2+)
8. guanosine + H2O + H+ => xanthosine + ammonium
   catalysed by: guanosine deaminase (inhibited by p-chloromercuribenzoate, Cu2+, Pb2+, Zn2+, Cd2+)
9. xanthosine + H2O => xanthine + D-ribofuranose
   catalysed by: RihC; ribonucleoside hydrolase; purine nucleosidase
10. guanosine + H2O => D-ribofuranose + guanine
   catalysed by: purine nucleosidase; guanosine deaminase
11. H2O + guanine + H+ => ammonium + xanthine
   catalysed by: guanine deaminase; guanine deaminase (inhibited by Zn2+); guanine deaminase (needs or is activated by Zn2+ [cytoplasm], Mn2+ [cytoplasm]) (inhibited by p-hydroxymercuribenzoate [cytoplasm], 5-amino-4-imidazolecarboxyamide [cytoplasm]); guanine deaminase (inhibited by adenosine, lumazine, adenine, guanosine, p-chloromercuribenzoate, allopurinol, fluoride); GuaD (needs or is activated by Zn2+) (inhibited by o-phenanthroline)
12. xanthine + NAD+ + H2O <=> urate + NADH + H+
   catalysed by: xanthine oxidoreductase; putative xanthine dehydrogenase (XdhC, XdhB, XdhA); xanthine dehydrogenase; XD; XDH; xanthine oxidase; At4G34890 (inhibited by p-hydroxymercuribenzoate, allopurinol, potassium cyanide); xanthine dehydrogenase (xanthine dehydrogenase β subunit, xanthine dehydrogenase γ subunit, xanthine dehydrogenase α subunit) (needs or is activated by an iron-sulfur cluster, Se0, FAD, MoO2-molybdopterin cofactor) (inhibited by hydrogen cyanide)
13. O2 + urate + H2O => (S)-5-hydroxyisourate + hydrogen peroxide
   catalysed by: factor-independent urate hydroxylase (needs or is activated by Cu2+ [peroxisome]) (inhibited by xanthine [peroxisome])
14. H+ + (S)-2-oxo-4-hydroxy-4-carboxy-5-ureidoimidazoline => (S)-(+)-allantoin + CO2
   catalysed by: S-allantoin synthase; HpxQ (inhibited by allopurinol)
15. H2O + (S)-(+)-allantoin => H+ + allantoate
   catalysed by: allantoinase; allantoinase [peroxisome]; AllB (needs or is activated by Co2+, Zn2+) (inhibited by Cu2+, L-dithiothreitol)
16. allantoate + H2O => urea + (S)-ureidoglycolate
   catalysed by: allantoicase (needs or is activated by Mn2+) (inhibited by glyoxylate); allantoicase (needs or is activated by urea-1-carboxylate); PuuF (inhibited by Cu2+, Hg2+, (S)-ureidoglycolate)
17. (S)-ureidoglycolate => urea + glyoxylate
   catalysed by: AllA; ureidoglycolate urea-lyase; ureidoglycolate lyase (needs or is activated by asn, Mn2+); ureidoglycolate urea-lyase [membrane]
18. (S)-5-hydroxyisourate [outer membrane-bounded periplasmic space] + H2O [outer membrane-bounded periplasmic space] => H+ [outer membrane-bounded periplasmic space] + (S)-2-oxo-4-hydroxy-4-carboxy-5-ureidoimidazoline [outer membrane-bounded periplasmic space]
   catalysed by: hydroxyisourate hydrolase [peroxisomal matrix]; S-allantoin synthase; HpxT; YedX

This is the pathway superpathway of purines degradation in plants

Identifier: P165-PWY
